Sirt2 (MGI:MGI:1927664)
GO-CAM causal activity model. Organism: Mus musculus.

Annotated activities:
- Sirt2 has beta-tubulin binding [direct assay: PMID 23201684]
- Sirt2 acts causally upstream of or within regulation of fat cell differentiation [mutant phenotype: PMID 23126280]
- Sirt2 acts causally upstream of or within negative regulation of NLRP3 inflammasome complex assembly (occurs in macrophage) [mutant phenotype: PMID 23502856]
- Sirt2 acts causally upstream of or within chromatin organization [genetic interaction: PMID 20562830]
- Sirt2 acts causally upstream of or within tubulin deacetylation (occurs in macrophage) [mutant phenotype: PMID 23502856]
- Sirt2 acts causally upstream of or within tubulin deacetylation (occurs in preadipocyte) [mutant phenotype: PMID 23126280]
- Sirt2 acts causally upstream of or within tubulin deacetylation [genetic interaction: PMID 20562830]
Other statements:
- Sirt2 (located in cytoplasm) [direct assay: PMID 11056054]
- Sirt2 (located in mitochondrion) [direct assay: PMID 26767982]